One subsystem of OptFlux repository model iIN800, a genome-scale metabolic model of Saccharomyces cerevisiae S288C: 74 reactions and 19 genes.

1. Transport of phosphatidate, mitochondrial
   phosphatidate_C5H7O8PR2 [cytosol] <=> phosphatidate_C5H7O8PR2 [mitochondria]

2. Transport of (R)-mevalonate, mitochondrial
   (R)-mevalonate_C6H12O4 [cytosol] <=> (R)-mevalonate_C6H12O4 [mitochondria]

3. Transport of (S)-3-hydroxy-3-methylglutaryl-CoA, mitochondrial
   (S)-3-hydroxy-3-methylglutaryl-CoA_C27H44N7O20P3S [cytosol] <=> (S)-3-hydroxy-3-methylglutaryl-CoA_C27H44N7O20P3S [mitochondria]

4. Transport of dihydrofolate, mitochondrial
   dihydrofolate_C19H21N7O6 [cytosol] <=> dihydrofolate_C19H21N7O6 [mitochondria]

5. Transport of 5-phospho-alpha-D-ribose 1-diphosphate, mitochondrial
   5-phospho-alpha-D-ribose 1-diphosphate_C5H13O14P3 [cytosol] <=> 5-phospho-alpha-D-ribose 1-diphosphate_C5H13O14P3 [mitochondria]

6. Transport of adenine, mitochondrial
   adenine_C5H5N5 [cytosol] <=> adenine_C5H5N5 [mitochondria]

7. Transport of pantetheine 4'-phosphate, mitochondrial
   pantetheine 4'-phosphate_C11H23N2O7PS [cytosol] <=> pantetheine 4'-phosphate_C11H23N2O7PS [mitochondria]

8. Mitochondrial carnitine carrier
   carnitinium_C7H15NO3 [mitochondria] + O-acetylcarnitine_C9H17NO4 [cytosol] => carnitinium_C7H15NO3 [cytosol] + O-acetylcarnitine_C9H17NO4 [mitochondria]
   Genes: CRC1

9. Acyl-[acyl-carrier-protein] transporter, mitochondrial
   octanoyl-[acp]_C8H15OSR [cytosol] <=> octanoyl-[acp]_C8H15OSR [mitochondria]

10. Mitochondrial aspartate-glutamate transporter AGC1
   L-aspartate_C4H7NO4 [cytosol] <=> H(+) [mitochondria] + L-aspartate_C4H7NO4 [mitochondria]
   Genes: AGC1

11. Mitochondrial aspartate-glutamate transporter AGC1
   L-glutamate_C5H9NO4 [cytosol] <=> H(+) [mitochondria] + glutamate_C5H9NO4 [mitochondria]
   Genes: AGC1

12. Tricarboxylate transport protein
   isocitrate_C6H8O7 [mitochondria] + citrate_C6H8O7 [cytosol] <=> citrate_C6H8O7 [mitochondria] + isocitrate_C6H8O7 [cytosol]
   Genes: CTP1

13. Tricarboxylate transport protein
   phosphoenolpyruvate_C3H5O6P [mitochondria] + citrate_C6H8O7 [cytosol] <=> phosphoenolpyruvate_C3H5O6P [cytosol] + citrate_C6H8O7 [mitochondria]
   Genes: CTP1

14. Tricarboxylate transport protein
   malate_C4H6O5 [mitochondria] + citrate_C6H8O7 [cytosol] <=> malate_C4H6O5 [cytosol] + citrate_C6H8O7 [mitochondria]
   Genes: CTP1

15. Mitochondrial dicarboxylate transporter
   malate_C4H6O5 [cytosol] + phosphate_H3O4P [mitochondria] <=> malate_C4H6O5 [mitochondria] + phosphate_H3O4P [cytosol]
   Genes: DIC1

16. Mitochondrial dicarboxylate transporter
   succinate_C4H6O4 [mitochondria] + malate_C4H6O5 [cytosol] <=> succinate_C4H6O4 [cytosol] + malate_C4H6O5 [mitochondria]
   Genes: DIC1

17. Succinate/fumarate mitochondrial transporter
   succinate_C4H6O4 [cytosol] + fumarate_C4H4O4 [mitochondria] => succinate_C4H6O4 [mitochondria] + fumarate_C4H4O4 [cytosol]
   Genes: SFC1

18. Fumarate reductase, EC 1.3.1.6
   FADH2_C27H35N9O15P2 [mitochondria] + fumarate_C4H4O4 [cytosol] => succinate_C4H6O4 [cytosol] + FAD_C27H33N9O15P2 [mitochondria]
   Genes: FRD1

19. Mitochondrial dicarboxylate transporter
   succinate_C4H6O4 [cytosol] + phosphate_H3O4P [mitochondria] => succinate_C4H6O4 [mitochondria] + phosphate_H3O4P [cytosol]
   Genes: DIC1

20. Mitochondrial phosphate carrier protein 2
   hydroxide_H2O [mitochondria] + phosphate_H3O4P [cytosol] <=> phosphate_H3O4P [mitochondria]
   Genes: PIC2

21. Transport of malonate, mitochondrial
   malonate_C3H4O4 [cytosol] + phosphate_H3O4P [mitochondria] <=> phosphate_H3O4P [cytosol] + malonate_C3H4O4 [mitochondria]

22. ADP, ATP carrier protein 2
   ADP_C10H15N5O10P2 [cytosol] + phosphate_H3O4P [cytosol] + ATP_C10H16N5O13P3 [mitochondria] => H(+) [mitochondria] + ADP_C10H15N5O10P2 [mitochondria] + phosphate_H3O4P [mitochondria] + ATP_C10H16N5O13P3 [cytosol]
   Genes: PET9

23. Mitochondrial phosphate carrier protein
   phosphate_H3O4P [cytosol] <=> H(+) [mitochondria] + phosphate_H3O4P [mitochondria]
   Genes: MIR1

24. ADP,ATP carrier protein 1
   ADP_C10H15N5O10P2 [cytosol] + phosphate_H3O4P [cytosol] + ATP_C10H16N5O13P3 [mitochondria] => H(+) [mitochondria] + ADP_C10H15N5O10P2 [mitochondria] + phosphate_H3O4P [mitochondria] + ATP_C10H16N5O13P3 [cytosol]
   Genes: AAC1

25. ADP,ATP carrier protein 3
   ADP_C10H15N5O10P2 [cytosol] + phosphate_H3O4P [cytosol] + ATP_C10H16N5O13P3 [mitochondria] => H(+) [mitochondria] + ADP_C10H15N5O10P2 [mitochondria] + phosphate_H3O4P [mitochondria] + ATP_C10H16N5O13P3 [cytosol]
   Genes: AAC3

26. Transport of 3-methyl-2-oxobutanoate, mitochondrial
   3-methyl-2-oxobutanoate_C5H8O3 [cytosol] <=> 3-methyl-2-oxobutanoate_C5H8O3 [mitochondria]

27. Transport of riboflavin, mitochondrial
   riboflavin_C17H20N4O6 [cytosol] <=> riboflavin_C17H20N4O6 [mitochondria]

28. Transport of glutamate, mitochondrial
   hydroxide_H2O [mitochondria] + L-glutamate_C5H9NO4 [cytosol] => glutamate_C5H9NO4 [mitochondria]

29. Transport of (R)-2-oxoisovalerate, mitochondrial
   (R)-3-methyl-2-oxobutanoate_C5H8O3 [cytosol] <=> (R)-3-methyl-2-oxobutanoate_C5H8O3 [mitochondria]

30. Mitochondrial ornithine carrier protein
   L-ornithine_C5H12N2O2 [cytosol] + H(+) [mitochondria] <=> L-ornithine_C5H12N2O2 [mitochondria]
   Genes: ORT1

31. Transport of dethiobiotin, mitochondrial
   dethiobiotin_C10H18N2O3 [cytosol] <=> dethiobiotin_C10H18N2O3 [mitochondria]

32. Acyl-[acyl-carrier-protein] transporter, mitochondrial
   acetyl-[acp]_C2H3OSR [cytosol] <=> acetyl-[acp]_C2H3OSR [mitochondria]

33. Mitochondrial oxaloacetate transport protein
   oxaloacetate_C4H4O5 [cytosol] <=> H(+) [mitochondria] + oxaloacetate_C4H4O5 [mitochondria]
   Genes: OAC1

34. Acyl-[acyl-carrier-protein] transporter, mitochondrial
   stearoyl-[acp]_C18H35OSR [mitochondria] <=> stearoyl-[acp]_C18H35OSR [cytosol]

35. Acyl-[acyl-carrier-protein] transporter, mitochondrial
   hexadecanoyl-[acp]_C16H31OSR [cytosol] <=> hexadecanoyl-[acp]_C16H31OSR [mitochondria]

36. Transport of S-adenosyl-L-homocysteine, mitochondrial
   S-adenosyl-L-homocysteine_C14H20N6O5S [cytosol] <=> S-adenosyl-L-homocysteine_C14H20N6O5S [mitochondria]

37. Transport of CO2, mitochondrial
   CO2_CO2 [cytosol] <=> CO2_CO2 [mitochondria]

38. Acyl-[acyl-carrier-protein] transporter, mitochondrial
   decanoyl-[acp]_C10H19OSR [cytosol] <=> decanoyl-[acp]_C10H19OSR [mitochondria]

39. Transport of pyridine-2,3-dicarboxylate, mitochondrial
   quinolinate_C7H5NO4 [cytosol] <=> quinolinate_C7H5NO4 [mitochondria]

40. Transport of S-adenosyl-L-methionine, mitochondrial
   S-adenosyl-L-methionine_C15H22N6O5S [cytosol] <=> S-adenosyl-L-methionine_C15H22N6O5S [mitochondria]

41. Transport of O2, mitochondrial
   oxygen [cytosol] <=> oxygen [mitochondria]

42. Transport of 3-methyl-2-oxopentanoate, mitochondrial
   3-methyl-2-oxopentanoate_C6H10O3 [cytosol] <=> 3-methyl-2-oxopentanoate_C6H10O3 [mitochondria]

43. Transport of acetate, mitochondrial
   acetate_C2H4O2 [mitochondria] <=> acetate_C2H4O2 [cytosol]

44. Transport of CMP, mitochondrial
   CMP_C9H14N3O8P [mitochondria] <=> CMP_C9H14N3O8P [cytosol]

45. Mitochondrial 2-oxodicarboxylate carrier 2
   oxaloglutarate_C7H8O7 [cytosol] + 2-oxoglutarate_C5H6O5 [mitochondria] <=> oxaloglutarate_C7H8O7 [mitochondria] + 2-oxoglutarate_C5H6O5 [cytosol]
   Genes: ODC2

46. Mitochondrial 2-oxodicarboxylate carrier 1
   oxaloglutarate_C7H8O7 [cytosol] + 2-oxoglutarate_C5H6O5 [mitochondria] <=> oxaloglutarate_C7H8O7 [mitochondria] + 2-oxoglutarate_C5H6O5 [cytosol]
   Genes: ODC1

47. Transport of L-proline, mitochondrial
   L-proline_C5H9NO2 [mitochondria] <=> L-proline_C5H9NO2 [cytosol]

48. Acyl-[acyl-carrier-protein] transporter, mitochondrial
   butyryl-[acp]_C4H7OSR [cytosol] <=> butyryl-[acp]_C4H7OSR [mitochondria]

49. Mitochondrial thiamine pyrophosphate carrier 1
   thiamin diphosphate_C12H18N4O7P2S [cytosol] => thiamin diphosphate_C12H18N4O7P2S [mitochondria]
   Genes: TPC1

50. Mitochondrial FAD carrier protein FLX1
   FMN_C17H21N4O9P [mitochondria] + FAD_C27H33N9O15P2 [cytosol] => FMN_C17H21N4O9P [cytosol] + FAD_C27H33N9O15P2 [mitochondria]
   Genes: FLX1

51. Acyl-[acyl-carrier-protein] transporter, mitochondrial
   dodecanoyl-[acp]_C12H23OSR [cytosol] <=> dodecanoyl-[acp]_C12H23OSR [mitochondria]

52. Transport of 4-methyl-2-oxopentanoate, mitochondrial
   4-methyl-2-oxopentanoate_C6H10O3 [mitochondria] <=> 4-methyl-2-oxopentanoate_C6H10O3 [cytosol]

53. Transport of glycine, mitochondrial
   glycine_C2H5NO2 [mitochondria] <=> glycine_C2H5NO2 [cytosol]

54. Transport of 3-isopropylmalate, mitochondrial
   3-isopropylmalate_C7H12O5 [mitochondria] <=> 3-isopropylmalate_C7H12O5 [cytosol]

55. Transport of 5,10-methylenetetrahydrofolate, mitochondrial
   5,10-methylenetetrahydrofolate_C20H23N7O6 [mitochondria] <=> 5,10-methylenetetrahydrofolate_C20H23N7O6 [cytosol]

56. Transport of L-serine, mitochondrial
   L-serine_C3H7NO3 [mitochondria] <=> L-serine_C3H7NO3 [cytosol]

57. Transport of methane, mitochondrial
   methane_CH4 [cytosol] <=> methane_CH4 [mitochondria]

58. Transport of tetrahydrofolate, mitochondrial
   tetrahydrofolate_C19H23N7O6 [mitochondria] <=> tetrahydrofolate_C19H23N7O6 [cytosol]

59. Transport of ethanol, mitochondrial
   ethanol_C2H6O [cytosol] <=> ethanol_C2H6O [mitochondria]

60. Transport of NH3, mitochondrial
   NH3_H3N [cytosol] <=> NH3_H3N [mitochondria]

61. Acyl-[acyl-carrier-protein] transporter, mitochondrial
   hexanoyl-[acp]_C6H11OSR [cytosol] <=> hexanoyl-[acp]_C6H11OSR [mitochondria]

62. Transport of (R)-lactate, mitochondrial
   (R)-lactate_C3H6O3 [cytosol] <=> (R)-lactate_C3H6O3 [mitochondria] + H(+) [mitochondria]

63. Transport of 2-isopropylmalate, mitochondrial
   2-isopropylmalate_C7H12O5 [cytosol] <=> 2-isopropylmalate_C7H12O5 [mitochondria]

64. Transport of pyruvate, mitochondrial
   pyruvate_C3H4O3 [cytosol] <=> H(+) [mitochondria] + pyruvate_C3H4O3 [mitochondria]

65. NAD+ transporter, mitochondrial
   NAD(+)_C21H27N7O14P2 [cytosol] => NAD(+)_C21H27N7O14P2 [mitochondria]
   Genes: YIA6

66. Acyl-[acyl-carrier-protein] transporter, mitochondrial
   tetradecanoyl-[acp]_C14H27OSR [cytosol] <=> tetradecanoyl-[acp]_C14H27OSR [mitochondria]

67. Putative mitochondrial NAD+ transporter
   NAD(+)_C21H27N7O14P2 [cytosol] => NAD(+)_C21H27N7O14P2 [mitochondria]
   Genes: YEA6

68. Transport of sulfate, mitochondrial
   sulfate_H2O4S [cytosol] => H(+) [mitochondria] + sulfate_H2O4S [mitochondria]

69. Transport of L-threonine, mitochondrial
   L-threonine_C4H9NO3 [mitochondria] <=> L-threonine_C4H9NO3 [cytosol]

70. Transport of 2-oxoadipate, mitochondrial
   2-oxoadipate_C6H8O5 [mitochondria] => 2-oxoadipate_C6H8O5 [cytosol]

71. Transport of O-acetylcarnitine, mitochondrial
   O-acetylcarnitine_C9H17NO4 [cytosol] => O-acetylcarnitine_C9H17NO4 [mitochondria]

72. Transport of carnitine, mitochondrial
   carnitinium_C7H15NO3 [mitochondria] => carnitinium_C7H15NO3 [cytosol]

73. Transport of 2-acetolactate, mitochondrial
   2-acetolactate_C5H8O4 [cytosol] <=> 2-acetolactate_C5H8O4 [mitochondria]

74. Transport of acetoacetate, mitochondrial
   acetoacetate_C4H6O3 [cytosol] <=> acetoacetate_C4H6O3 [mitochondria]

Subsystem: Transport, mitochondrial